3-amino-2-hydroxy-4-methoxybenzoate (cpd39620) in ModelSEED biochemistry

formula C8H8NO4, charge -1; SMILES COc1ccc(C(=O)[O-])c(O)c1N; InChIKey GLNDMRAULQPRMT-UHFFFAOYSA-M

Synonyms: 3-amino-2-hydroxy-4-methoxybenzoic acid

MetaCyc CPD-23564; ChEBI 180662

Formed in:
- S-Adenosyl-L-methionine + 3-amino-2,4-dihydroxybenzoate <=> S-Adenosyl-homocysteine + H+ + 3-amino-2-hydroxy-4-methoxybenzoate (rxn56642)
Consumed in:
- ATP + Nitrite + 3-amino-2-hydroxy-4-methoxybenzoate => H2O + PPi + AMP + H+ + cremeomycin (rxn56643)